SEED subsystem: Arginine Deiminase Pathway

This pathway is widely distributed among eubacteria and archaea. Genes of the ADI pathway were first characterized in Pseudomonas aeruginosa as the arcDABC operon, encoding an arginine/ornithine antiporter, arginine deiminase, catabolic ornithine carbamoyltransferase, and carbamate kinase, respectively. The major physiological function of this pathway appears to supply ATP under anaerobic conditions. The arc operons from a variety of organisms have also been reported: Lactobacillus sake , B. licheniformis, Clostridium perfringens, Rhizobium etli , Halobacterium salinarium, Oenococcus oeni, and Enterococcus faecalis, and the gene order is quite conserved in different species with some variations. In E. faecalis, the ADI pathway is induced by arginine irrespective of the state of aeration, which is likely the result of a unique regulatory circuit with three different transcriptional regulators encoded in the same locus as the arc genes.

========Variant codes:=========================================================

1.0 - complete Arginine Deiminase System pathway(three enzymes-ArcABC):

1.1 - three enzymes-ArcABC + transporter ArcD

1.2 - three enzymes-ArcABC + regulator (ArcR or ArgR)

1.3 - three enzymes-ArcABC + transporterArcD + regulator(ArcR or ArgR)

x - stands for the absence of one of elements

Literature:
Genetic structure and transcriptional analysis of the arginine deiminase (ADI) cluster in Lactococcus lactis MG1363. Budin-Verneuil A Canadian journal of microbiology 2006 Jul, PMID 16917516
The Product of arcR, the sixth gene of the arc operon of Lactobacillus sakei, is essential for expression of the arginine deiminase pathway. Zúñiga M Applied and environmental microbiology 2002 Dec, PMID 12450828
Characterization of the arginine deiminase operon of Streptococcus rattus FA-1. Griswold A Applied and environmental microbiology 2004 Mar, PMID 15006749
Web linksl-arginine biosynthesis and catabolism